MNXR191620: lipid IVA palmitoyltransferase

Reaction: a 1-lysophosphatidylcholine + lipid IVB (E. coli) = a 1-hexadecanoyl-2-acyl-sn-glycero-3-phosphocholine + lipid IVA (E. coli)
Not balanced or not checked.
EC numbers: 2.3.1.251 (lipid IVA palmitoyltransferase)

The same reaction in each source database:
- MetaCyc RXN-16275: a 1-palmitoyl-2-acyl-sn-glycero-3-phosphocholine + lipid IVA (E. coli) => a 1-lysophosphatidylcholine + lipid IVB
